MNXR187382: reaction in the MetaNetX namespace

Reaction: (3E)-phycoerythrobilin + H(+) + an [L-cysteine desulfurase] = beta-C-phycoerythrins-PEB84
Mass and charge balanced.
Compounds:
- (3E)-phycoerythrobilin (MNXM1100855; metacycM:CPD-17223), C33H36N4O6, charge -2, SMILES C=CC1=C(C)[C@@H](CC2=N/C(=C\C3=C(CCC(=O)[O-])C(C)=C(/C=C4\NC(=O)[C@H](C)\C4=C/C)N3)C(CCC(=O)[O-])=C2C)NC1=O
- H(+) (MNXM1; mnx:PROTON), H, charge 1, SMILES [H+]
- an [L-cysteine desulfurase] (MNXM6308; metacycM:L-Cysteine-Desulfurases), C3H5NOS*2, charge 0, SMILES [*]N[C@@H](CS)C([*])=O
- beta-C-phycoerythrins-PEB84 (MNXM1101166; seedM:cpd37250), C36H42N5O7S*2, charge -1, SMILES [*][NH2+][C@@H](CS[C@H](C)C1/C(=C/C2=C(C)C(CCC(=O)[O-])=C(/C=C3\N=C(C[C@H]4NC(=O)C(C=C)=C4C)C(C)=C3CCC(=O)[O-])N2)NC(=O)[C@@H]1C)C([*])=O

The same reaction in each source database:
- ModelSEED rxn47313: beta-C-phycoerythrins-PEB84 = L-Cysteine-Desulfurases + (2R,3E)-phycoerythrobilin
